Pathway: AMP biosynthesis via de novo pathway
Organism: Legionella pneumophila (strain Lens)

Class: Purine metabolism

Sub-pathway: AMP from IMP
Step 1 of 2: Adenylosuccinate synthetase, gene purA (lpl0526), UniProt Q5WZ56, EC 6.3.4.4
  IMP + L-aspartate + GTP = N(6)-(1,2-dicarboxyethyl)-AMP + GDP + phosphate + 2 H(+) [RHEA:15753]
  Cofactors: Mg(2+)
  Location: Cytoplasm
  Function: Plays an important role in the de novo pathway of purine nucleotide biosynthesis. Catalyzes the first committed step in the biosynthesis of AMP from IMP.
  Evidence for the pathway: by sequence model
